Pathway figure: Integrated proteomics and metabolomics analysis of rice leaves in response to rice straw return
Paper: Integrated proteomics and metabolomics analysis of rice leaves in response to rice straw return. Shuangshuang Yan, et al. Front Plant Sci. 2022;13:997557. PMC9514043, F6

Caption: Differentially expressed proteins (DEPs) associated with the photosynthesis pathway and carbon fixation in the photosynthetic organism pathway. PsbH, PSII reaction center protein H; PsbD, PSII D2 protein; PetD, cytochrome b6-f complex subunit 4; PetB, cytochrome b6; PetE, plastocyanin; PsaH, photosystem I reaction center subunit VI; PsaA, PSI P700 chlorophyll a apoprotein A1; atpE, ATP synthase epsilon chain; PGK, phosphoglycerate kinase; GAPDH, glyceraldehyde-3-phosphate dehydrogenase; FBA1, fructose-bisphosphate aldolase. The different protein changes are represented by log2(FC). Red and blue indicate upregulated and downregulated proteins, respectively, * indicates a significant difference.
